Organism: Escherichia coli str. K-12 substr. MG1655
Source: Abasy Atlas
Method: natural decomposition of the regulatory network into locally independent modules

Genes:
- envR: EnvR DNA-binding transcriptional repressor

Regulatory module: Module M56.40: response to drug
Enriched processes: response to drug (GO:0042493, q = 3.9e-02)
